TRNA-queuosine biosynthesis in Rhodopseudomonas palustris (strain BisB5)

Class: tRNA modification

Member: S-adenosylmethionine:tRNA ribosyltransferase-isomerase, gene queA (RPD_2602), UniProt Q137A8, EC 2.4.99.17
  7-aminomethyl-7-carbaguanosine(34) in tRNA + S-adenosyl-L-methionine = epoxyqueuosine(34) in tRNA + adenine + L-methionine + 2 H(+) [RHEA:32155]
  Location: Cytoplasm
  Function: Transfers and isomerizes the ribose moiety from AdoMet to the 7-aminomethyl group of 7-deazaguanine (preQ1-tRNA) to give epoxyqueuosine (oQ-tRNA).
  Evidence for the pathway: by sequence model
Member: NADPH-dependent 7-cyano-7-deazaguanine reductase, gene queF (RPD_2817), UniProt Q136E4, EC 1.7.1.13
  7-aminomethyl-7-carbaguanine + 2 NADP(+) = 7-cyano-7-carbaguanine + 2 NADPH + 3 H(+) [RHEA:13409]
  Location: Cytoplasm
  Function: Catalyzes the NADPH-dependent reduction of 7-cyano-7-deazaguanine (preQ0) to 7-aminomethyl-7-deazaguanine (preQ1).
  Evidence for the pathway: by sequence model
